EMD 392949
Rattus norvegicus, Comparative Toxicogenomics Database, MeSH C547424

EMD 392949 results in increased expression of mRNA:
- Cyp1a1 (PMID 20035846)
